Organism: Homo sapiens
Source: CORUM
Cell line: HEK293 cells
Purification: bioluminescence resonance energy transfer; coimmunoprecipitation
Reference: PMID 11278447

Subunits (2):
- ADRB2 (adrenoceptor beta 2): Beta-2 adrenergic receptor
- OPRD1 (opioid receptor delta 1): Delta-type opioid receptor

Complex: ADRB2-OPRD1 complex
Functions: G protein-coupled receptor signaling pathway; G protein-coupled opioid receptor signaling pathway; adrenergic receptor signaling pathway
